FMN regulon
Erwinia amylovora ATCC 49946, RegPrecise 3

Biological process: Riboflavin biosynthesis
Effector: Flavin mononucleotide
Regulator family: RF00050
Regulog: FMN - Enterobacteriales
Regulator type: RNA regulatory element
Size: 1 genes in 1 operons
Method: comparative genomics reconstruction; positions are relative to the first gene's start codon

Regulated operons:
- ribB. Element: CGATTCTTGACGGGC... at -109 (score 123.6). Genes: ribB (EAM_2992): 3,4-dihydroxy-2-butanone 4-phosphate synthase.
